Relations of Homo sapiens UGT2B15 in KEGG, through Pathway Commons
The pairs below are inferred automatically from reactions and complexes. Any citations are for those, not for the pair itself.

UGT2B15 catalyses a step that follows the step catalysed by ENTPD3; EXTL3; GBGT1; GCNT3; GCNT4; PLOD3; PNPT1.
UGT2B15 catalyses a step that precedes the step catalysed by AK3; ENTPD3; ENTPD5; EXTL3; GBGT1; GCNT3; GCNT4; PLOD3; PNPT1.